orsellinoyl-[pks] (cpd49016) in ModelSEED biochemistry

formula C22H32N3O11PR2S, charge 0; SMILES *[NH2+][C@@H](COP(=O)([O-])OCC(C)(C)[C@@H](O)C(=O)NCCC(=O)NCCSC(=O)c1c(C)cc(O)cc1O)C(*)=O

Synonyms: an orsellinyl-[polyketide synthase]

MetaCyc orsellinoyl-PKS

Formed in:
- Acetyl-CoA + 3 H+ + 3 Malonyl-CoA + Polyketide-ACP-Proteins <=> H2O + 4 CoA + 3 CO2 + orsellinoyl-[pks] (rxn57559)
Consumed in:
- H2O + orsellinoyl-[pks] <=> H+ + Orsellinate + Polyketide-ACP-Proteins (rxn58938)
- 1,4,5-trihydroxy-delta2,3-protoilludene + orsellinoyl-[pks] <=> Polyketide-ACP-Proteins + melleolide F (rxn59388)
- H2O + 2 orsellinoyl-[pks] <=> H+ + Lecanoric acid + 2 Polyketide-ACP-Proteins (rxn59527)
- 1,4,5,10,13-pentahydroxy-delta2,3-protoilludene + orsellinoyl-[pks] <=> Polyketide-ACP-Proteins + melledonol (rxn59680)
- H2O + 3-heptyl-2,4-dihydroxy-6-methylbenzoyl-[pks] + orsellinoyl-[pks] <=> H+ + 2 Polyketide-ACP-Proteins + 4-O-demethylsphaerophorin (rxn59689)